# hsa-miR-3921

Organism: Homo sapiens
Source: miRTarBase
Content: experimentally tested microRNA to target interactions; genes are those of the organism named

Weak evidence from HITS-CLIP, PMID 19536157 (6):
- ANKRD18A (ankyrin repeat domain 18A)
- PAQR7 (progestin and adipoQ receptor family member 7)
- PDIA3 (protein disulfide isomerase family A member 3)
- PSG4 (pregnancy specific beta-1-glycoprotein 4)
- ULK2 (unc-51 like autophagy activating kinase 2)
- VMA12 (vacuolar ATPase assembly factor VMA12)

Weak evidence from HITS-CLIP, PMID 23313552 (6):
- ATXN7L3B (ataxin 7 like 3B)
- IRS2 (insulin receptor substrate 2)
- RREB1 (ras responsive element binding protein 1)
- SKIL (SKI like proto-oncogene)
- ZNF185 (zinc finger protein 185 with LIM domain)
- ZNF544 (zinc finger protein 544)

Weak evidence from HITS-CLIP, PMID 23824327 (26):
BCAT1, IL17REL, IFI44L, BAZ2A, ZNF512B, PRMT8, AGO2, RAB8A, TLX1, SLFN5, NME6, DEPTOR, P2RX7, MRPS17, PPP1R16B, SH3TC2, SPATS2, GMPS, TAF8, LILRB2, SLAMF1, PLEKHA6, DCTN3, NHERF2, ZNF175,
ADPRH

Weak evidence from HITS-CLIP, PMID 24906430 (2):
- CD300E (CD300e molecule)
- ERBB2 (erb-b2 receptor tyrosine kinase 2)

Weak evidence from PAR-CLIP, PMID 20371350 (10):
ZNF487, PAGR1, ZBTB18, ZNF286A, ZNF616, ZFP1, NUFIP2, ZNF708, TRIB1, ZNF415

Weak evidence from PAR-CLIP, PMID 21572407 (4):
APIP MXD1 PRKAB2 ZNF264

Weak evidence from PAR-CLIP, PMID 22012620 (4):
- TARS1 (threonyl-tRNA synthetase 1)
- PKP1 (plakophilin 1)
- STK4 (serine/threonine kinase 4)
- ZNF675 (zinc finger protein 675)

Weak evidence from PAR-CLIP, PMID 22100165 (5):
HLA-DOA, ARL10, SIX1, MMP15, CLVS2

Weak evidence from PAR-CLIP, PMID 22291592 (1):
- SLC35B2 (solute carrier family 35 member B2)

Weak evidence from PAR-CLIP, PMID 23446348 (10):
- MFN2 (mitofusin 2)
- DDX3X (DEAD-box helicase 3 X-linked)
- KLHL15 (kelch like family member 15)
- ZFP69B (ZFP69 zinc finger protein B)
- ACTN4 (actinin alpha 4)
- H3C6 (H3 clustered histone 6)
- FOXN2 (forkhead box N2)
- GADL1 (GAD like acidic amino acid decarboxylase 1)
- A1CF (APOBEC1 complementation factor)
- ACSL6 (acyl-CoA synthetase long chain family member 6)

Weak evidence from PAR-CLIP, PMID 23592263 (2):
C1QTNF6, BTG2

Weak evidence from PAR-CLIP, PMID 26701625 (6):
- GLIS2 (GLIS family zinc finger 2)
- LINC01556 (long independently transcribed non-coding RNA 1556)
- MAFG (MAF bZIP transcription factor G)
- TRAPPC10 (trafficking protein particle complex subunit 10)
- SPECC1L (sperm antigen with calponin homology and coiled-coil domains 1 like)
- TOMM40L (translocase of outer mitochondrial membrane 40 like)

Weak evidence from PAR-CLIP, PMID 27292025 (4):
CEP57 GLMP TACC2 NDUFB11
